Equation: pregnan-21-ol + NAD(+) = pregnan-21-al + NADH + H(+)
Left side:
- pregnan-21-ol: CHEBI:15938; formula C21H36O, charge 0; SMILES C[C@]12CC[C@H]3[C@@H](CCC4CCCC[C@@]43C)[C@@H]1CC[C@@H]2CCO
- NAD(+) [NAD(1−)]: CHEBI:57540; formula C21H26N7O14P2, charge -1; SMILES NC(=O)c1ccc[n+]([C@@H]2O[C@H](COP(=O)([O-])OP(=O)([O-])OC[C@H]3O[C@@H](n4cnc5c(N)ncnc54)[C@H](O)[C@@H]3O)[C@@H](O)[C@H]2O)c1
Right side:
- pregnan-21-al: CHEBI:17934; formula C21H34O, charge 0; SMILES C[C@]12CC[C@H]3[C@@H](CCC4CCCC[C@@]43C)[C@@H]1CC[C@@H]2CC=O
- NADH [NADH(2−)]: CHEBI:57945; formula C21H27N7O14P2, charge -2; SMILES NC(=O)C1=CN([C@@H]2O[C@H](COP(=O)([O-])OP(=O)([O-])OC[C@H]3O[C@@H](n4cnc5c(N)ncnc54)[C@H](O)[C@@H]3O)[C@@H](O)[C@H]2O)C=CC1
- H(+) [hydron]: CHEBI:15378; formula H, charge 1; SMILES [H+]
Reaction SMILES (left to right): [H][C@@]12CCC3CCCC[C@]3(C)[C@@]1([H])CC[C@]1(C)[C@@H](CCO)CC[C@@]21[H].NC(=O)C1=CC=C[N+]([C@@H]2O[C@H](COP(=O)([O-])OP(=O)([O-])OC[C@H]3O[C@@H](N4C=NC5=C4N=CN=C5N)[C@H](O)[C@@H]3O)[C@@H](O)[C@H]2O)=C1>>[H][C@@]12CCC3CCCC[C@]3(C)[C@@]1([H])CC[C@]1(C)[C@@H](CC=O)CC[C@@]21[H].NC(=O)C1=CN([C@@H]2O[C@H](COP(=O)([O-])OP(=O)([O-])OC[C@H]3O[C@@H](N4C=NC5=C4N=CN=C5N)[C@H](O)[C@@H]3O)[C@@H](O)[C@H]2O)C=CC1.[H+]
Status: approved, chemically balanced.

Literature: PMID:14253469

Enzyme classification: EC 1.1.1.150, 21-hydroxysteroid dehydrogenase (NAD(+))
Gene Ontology function: GO:0047007 pregnan-21-ol dehydrogenase (NAD+) activity
Cross-references: MetaCyc 1.1.1.150-RXN; KEGG R03043
Rhea entry RHEA:11448.
